A pathway curated in 30 organisms.

Members:
- Bifunctional lycopene cyclase/phytoene synthase (EC 5.5.1.19, 2.5.1.32), 19 proteins: all-trans-lycopene = gamma-carotene; gamma-carotene = all-trans-beta-carotene; 2 (2E,6E,10E)-geranylgeranyl diphosphate = 15-cis-phytoene + 2 diphosphate; 2 (2E,6E,10E)-geranylgeranyl diphosphate = (1R,2R,3R)-prephytoene diphosphate + diphosphate; (1R,2R,3R)-prephytoene diphosphate = 15-cis-phytoene + diphosphate
- Lycopene beta cyclase, chloroplastic (EC 5.5.1.19), 4 proteins: a carotenoid psi-end derivative = a carotenoid beta-end derivative
- Lycopene beta-cyclase (EC 5.5.1.19), 4 proteins: a carotenoid psi-end derivative = a carotenoid beta-end derivative; all-trans-lycopene = gamma-carotene; gamma-carotene = all-trans-beta-carotene
- Lycopene beta cyclase, chloroplastic/chromoplastic (EC 5.5.1.19), 2 proteins: a carotenoid psi-end derivative = a carotenoid beta-end derivative; all-trans-lycopene = gamma-carotene; gamma-carotene = all-trans-beta-carotene; all-trans-neurosporene = beta-zeacarotene; beta-zeacarotene = 7,8-dihydro-beta-carotene
- Neoxanthin synthase, chloroplastic (EC 5.3.99.9, 5.5.1.19), 1 protein: all-trans-violaxanthin = all-trans-neoxanthin; a carotenoid psi-end derivative = a carotenoid beta-end derivative
- Lycopene beta cyclase (EC 5.5.1.19), 1 protein: a carotenoid psi-end derivative = a carotenoid beta-end derivative; all-trans-lycopene = gamma-carotene; gamma-carotene = all-trans-beta-carotene; all-trans-neurosporene = beta-zeacarotene

Pathway: beta-carotene biosynthesis (carotenoid biosynthesis).
